Reaction: D-glucose 6-phosphate + methanol = Methyl 6-phospho-beta-D-glucoside + H2O
Not balanced or not checked.

The same reaction in each source database:
- SABIO-RK: H2O + Methyl 6-phospho-beta-D-glucoside = Methanol + D-Glucose 6-phosphate

Names: 6-phospho-beta-glucosidase
EC numbers: 3.2.1.86 (6-phospho-beta-glucosidase)
Source identifiers: SABIO-RK 13183
MetaNetX MNXR131820
